Kinetic measurements of one enzymatic reaction
Schizosaccharomyces pombe: 6,7-dimethyl-8-ribityllumazine synthase (EC 2.5.1.78), rib4 (Q9UUB1). Source: Biosynthesis of riboflavin: 6,7-dimethyl-8-ribityllumazine synthase of Schizosaccharomyces pombe (PMID 11856310).
  - forward direction

Reaction: Riboflavin-5-phosphate + Lumazine synthase <-> Enzyme-ligand complex (SABIO-RK)